Glycan: (Gal)5 (GlcNAc)7 (LFuc)1 (Man)3 (Neu5Ac)4
KEGG glycan G00875

Properties
- Mass: 4048.7
- Composition: (Gal)5 (GlcNAc)7 (LFuc)1 (Man)3 (Neu5Ac)4
